MNXR171857: reaction in the MetaNetX namespace

Reaction: H(+) + O2 + NADPH + betaenone C = NADP(+) + stemphyloxin I + H2O
Mass and charge balanced.

The same reaction in each source database:
- Rhea 62712: betaenone C + NADPH + O2 + H(+) = stemphyloxin I + NADP(+) + H2O
